Organism: Mus musculus
Source: CORUM
Purification: coimmunoprecipitation
Reference: PMID 15329338

Subunits (4):
- Epor (erythropoietin receptor): Erythropoietin receptor
- Itpr2 (inositol 1,4,5-triphosphate receptor 2): Inositol 1,4,5-trisphosphate receptor type 2
- Trpc2 (transient receptor potential cation channel, subfamily C, member 2): Short transient receptor potential channel 2
- Plcg1 (phospholipase C, gamma 1): 1-phosphatidylinositol 4,5-bisphosphate phosphodiesterase gamma-1

Complex: Epo-R-PLC-gamma 1-IP(3)R type II-TRPC2 signaling complex
The experiments support the conclusion that after Epo stimulation, PLC-gamma activation produces IP3, which activates IP3R, and IP3R interaction with TRPC2 contributes to and is required for channel opening.
Functions: cation transmembrane transporter activity; cation transport; channel activity; plasma membrane
